SERTAD4-AS1
Organism: Homo sapiens
Identifier: Q5TG53
Protein name: Putative uncharacterized protein SERTAD4-AS1

Regulation collected from pathway and interaction resources:
AR (Androgen receptor) regulates transcription of SERTAD4-AS1 [HTRIdb; PMID 20610535]